XMP (cpd00497) in ModelSEED biochemistry

formula C10H11N4O9P, charge -2, mass 363.0; SMILES O=c1[nH]c(=O)c2ncn([C@@H]3O[C@H](COP(=O)([O-])[O-])[C@@H](O)[C@H]3O)c2[nH]1; InChIKey DCTLYFZHFGENCW-UUOKFMHZSA-L

Synonyms: (9-D-Ribosylxanthine)-5'-phosphate; (9-D-ribosylxanthine) 5'-phosphate; (9-D-ribosylxanthine)-5'-phosphate; 5'-O-phosphonatoxanthosine; 5'-xanthylate dianion; 9-(5-phospho-beta-D-ribosyl)xanthine; Xanthosine 5'-phosphate; Xanthosine5-phosphate

KEGG C00655; MetaCyc XANTHOSINE-5-PHOSPHATE; ChEBI 57464; BiGG xmp

Formed in:
- H2O + NAD + IMP <=> NADH + H+ + XMP (rxn00834, EC 1.1.1.205)
- H2O + XTP => PPi + H+ + XMP (rxn01962, EC 3.6.1.-, 3.6.1.19)
- H2O + XppppX => 2 H+ + XMP + XTP (rxn02020, EC 3.6.1.17)
- XMP [inside] <=> XMP [outside] (rxn09380)
- NAD + IMP => NADH + XMP (rxn30709)
- PPi + AMP + GMP => H2O + ATP + Glutamine + XMP (rxn34064, EC 6.3.5.2)
- H+ [outside] + XMP [outside] <=> H+ [inside] + XMP [inside] (rxn38756)
- H2O + XDP => Phosphate + H+ + XMP (rxn50358)
Consumed in:
- ATP + NH3 + XMP => PPi + AMP + 2 H+ + GMP (rxn00916, EC 6.3.4.1, 6.3.5.2)
- H2O + ATP + L-Glutamine + XMP => PPi + AMP + L-Glutamate + 2 H+ + GMP (rxn00917, EC 6.3.5.2)
- PPi + XMP <=> PRPP + XAN (rxn01544, EC 2.4.2.22, 2.4.2.8)
- H2O + XMP <=> Phosphate + Xanthosine (rxn01961, EC 3.1.3.5)
- ATP + L-Glutamine + XMP => PPi + AMP + L-Glutamate + GMP (rxn30688)